MetaCyc pathway: spermidine biosynthesis III

4 reactions in ModelSEED biochemistry, ordered through shared intermediates.

1. rxn00127 | S-adenosyl-L-methionine carboxy-lyase [(5-deoxy-5-adenosyl)(3-aminopropyl)methylsulfonium-forming] | S-Adenosyl-L-methionine + H+ => CO2 + S-Adenosylmethioninamine | EC 4.1.1.50
2. rxn22960 | agmatine aminopropyltransferase | Agmatine + S-Adenosylmethioninamine <=> H+ + 5-Methylthioadenosine + N1-aminopropylagmatine | EC 2.5.1.-, 2.5.1.104
3. rxn22961 | N1-aminopropylagmatine ureohydrolase | H2O + N1-aminopropylagmatine => Urea + Spermidine | EC 3.5.3.-, 3.5.3.24
4. rxn00405 | L-arginine carboxy-lyase (agmatine-forming) | L-Arginine + H+ => CO2 + Agmatine | EC 4.1.1.19

Classes: Spermidine Biosynthesis; Amine and Polyamine Biosynthesis

Contains: arginine dependent acid resistance